beta-C-phycoerythrins-PEB84 (cpd37250) in ModelSEED biochemistry

formula C36H42N5O7R2S, charge -1; SMILES *[NH2+][C@@H](CS[C@H](C)C1C(C=c2[nH]c(=Cc3[nH]c(C[C@H]4NC(=O)C(C=C)=C4C)c(C)c3CCC(=O)[O-])c(CCC(=O)[O-])c2C)=NC(=O)[C@@H]1C)C(*)=O

Synonyms: a [C-phycoerythrin beta-subunit]-Cys84-phycoerythrobilin

MetaCyc beta-C-phycoerythrins-PEB84

Consumed in:
- beta-C-phycoerythrins-PEB84 <=> L-Cysteine-Desulfurases + (2R,3E)-phycoerythrobilin (rxn47313)
- beta-C-phycoerythrins-PEB84 <=> (3Z)-Phycoerythrobilin + L-Cysteine-Desulfurases (rxn57861)